# SdaR regulon

Organism: Shewanella halifaxensis HAW-EB4
Source: RegPrecise 3
Regulator type: Transcription factor
Regulation mode: repressor
Size: 2 genes in 1 operons
Method: comparative genomics reconstruction; positions are relative to the first gene's start codon

Regulated operons:
- grtP-garK. Site: AACTGTGCGCACGCACAATA at -190 (score 5.9). Genes: grtP (Shal_2799): D-glycerate transporter, GntP family; garK (Shal_2800): Glycerate kinase (EC 2.7.1.31).

Biological process: Glycerate utilization
Effector: Glycerate
Regulator family: SdaR
Regulator locus tag: Shal_2789
Regulog: SdaR - Shewanellaceae
